References for The 2-Hydroxycarboxylate Transporter (2-HCT) Family (TC 2.A.24)
============================================================

Bandell, M. and J.S. Lolkema. (1999). Stereoselectivity of the membrane potential-generating citrate and malate transporters of lactic acid bacteria. Biochemistry 38: 10352-10360.
Bandell, M. and J.S. Lolkema. (2000). Arg-425 of the citrate transporter CitP is responsible for high affinity binding of di- and tricarboxylates. J. Biol. Chem. 275: 39130-39136.
Bandell, M., V. Ansanay, N. Rachidi, S. Dequin, and J.S. Lolkema. (1997). Membrane potential-generating malate (MleP) and citrate (CitP) transporters of lactic acid bacteria are homologous proteins - Substrate specificity of the 2-hydroxycarboxylate transporter family. J. Biol. Chem. 272: 18140-18146.
Bekal, S., J. Van Beeuman, B. Samyn, D. Garmyn, S. Henini, C. Divies, and H. Prévost. (1998). Purification of Leuconostoc mesenteroides citrate lyase and cloning and characterization of the citCDEFG gene cluster. J. Bacteriol. 180: 647-654.
Dobrowolski A. and Lolkema JS. (2009). Functional importance of GGXG sequence motifs in putative reentrant loops of 2HCT and ESS transport proteins. Biochemistry. 48(31):7448-56.
Kästner, C.N., K. Schneider, P. Dimroth, K.M. Pos. (2002). Characterization of the citrate/acetate antiporter CitW of Klebsiella pneumoniae. Arch. Microbiol. 177: 500-506.
Kawai, S., H. Suzuki, K. Yamamoto, and H. Kumagai. (1997). Characterization of the L-malate permease gene (maeP) of Streptococcus bovisATCC 15352. J. Bacteriol. 179: 4056-4060.
Kebbel F., Kurz M., Arheit M., Grutter MG. and Stahlberg H. (2013). Structure and substrate-induced conformational changes of the secondary citrate/sodium symporter CitS revealed by electron crystallography. Structure. 21(7):1243-50.
Krom, B.P., R. Aardema, and J.S. Lolkema. (2001). Bacillus subtilisYxkJ is a secondary transporter of the 2-hydroxycarboxylate transporter family that transports L-malate and citrate. J. Bacteriol. 183: 5862-5869.
Pudlik, A.M. and J.S. Lolkema. (2012). Substrate specificity of the citrate transporter CitP of Lactococcus lactis. J. Bacteriol. 194: 3627-3635.
Reizer, J., A. Reizer, and M.H. Saier, Jr. (1994). A functional superfamily of sodium/solute symporters. Biochim. Biophys. Acta 1197: 133-166.
Schneider, K., C.N. Kästner, M. Meyer, M. Wessel, P. Dimroth, and M. Bott. (2002). Identification of a gene cluster in Klebsiella pneumoniae which includes citX, a gene required for biosynthesis of the citrate lyase prosthetic group. J. Bacteriol. 184: 2439-2446.
Sobczak, I. and J.S. Lolkema. (2004). Alternating access and a pore-loop structure in the Na+-citrate transporter CitS of Klebsiella pneumoniae. J. Biol. Chem. 279: 31113-31120.
Sobczak, I. and J.S. Lolkema. (2005). Loop VIII/IX of the Na+-citrate transporter CitS of Klebsiella pneumoniae folds into an amphipathic surface helix. Biochemistry 44: 5461-5470.
Sobczak, I. and Lolkema, J.S. (2005). The 2-hydroxycarboxylate transporter family: physiology, structure, and mechanism. Microbiol. Mol. Biol. Rev. 69: 665-695.
van Geest, M. and J.S. Lolkema. (1999). Transmembrane segment (TMS) VIII of the Na+/citrate transporter CitS requires downstream TMS IX for insertion in the Escherichia colimembrane. J. Biol. Chem. 274: 29705-29711.
van Geest, M. and J.S. Lolkema. (2000). Membrane topology of the Na(+)/citrate transporter CitS of Klebsiella pneumoniae by insertion mutagenesis. Biochim. Biophys. Acta 1466: 328-338.